Curcumin
Drosophila melanogaster, Comparative Toxicogenomics Database, MeSH D003474

Curcumin results in decreased activity of protein:
- Cat (PMID 24231732)

Interactions in context:
- Curcumin inhibits the reaction [Acrylamide results in increased expression of ACHE protein] (PMID 24231732)
- Curcumin inhibits the reaction [Acrylamide results in decreased expression of CAT protein] (PMID 24231732)

Effects on cell and tissue processes:
- Curcumin inhibits the reaction [Acrylamide results in decreased cell redox homeostasis], in Head (PMID 24231732)
- Curcumin inhibits the reaction [Acrylamide results in decreased cell redox homeostasis], in Torso (PMID 24231732)
- Curcumin inhibits the reaction [[Acrylamide results in decreased cell redox homeostasis] which results in decreased abundance of Sulfhydryl Compounds], in Head (PMID 24231732)
- Curcumin inhibits the reaction [[Acrylamide results in decreased cell redox homeostasis] which results in decreased abundance of Sulfhydryl Compounds], in Torso (PMID 24231732)
- Curcumin analog inhibits the reaction [Rotenone results in increased dopamine catabolic process], in Tissues (PMID 27535828)
- [Curcumin analog inhibits the reaction [Rotenone results in increased dopamine catabolic process]] which results in decreased abundance of 3,4-Dihydroxyphenylacetic Acid, in Tissues (PMID 27535828)
- Curcumin analog inhibits the reaction [[Rotenone results in increased dopamine catabolic process] which results in decreased abundance of Dopamine], in Tissues (PMID 27535828)
- [Curcumin analog inhibits the reaction [Rotenone results in increased dopamine catabolic process]] which results in decreased abundance of Homovanillic Acid, in Tissues (PMID 27535828)
- Curcumin inhibits the reaction [Rotenone results in increased dopamine catabolic process], in Tissues (PMID 27535828)
- [Curcumin inhibits the reaction [Rotenone results in increased dopamine catabolic process]] which results in decreased abundance of 3,4-Dihydroxyphenylacetic Acid, in Tissues (PMID 27535828)
- Curcumin inhibits the reaction [[Rotenone results in increased dopamine catabolic process] which results in decreased abundance of Dopamine], in Tissues (PMID 27535828)
- [Curcumin inhibits the reaction [Rotenone results in increased dopamine catabolic process]] which results in decreased abundance of Homovanillic Acid, in Tissues (PMID 27535828)
- Curcumin inhibits the reaction [Acrylamide results in increased dopamine metabolic process], in Head (PMID 24231732)
- Curcumin inhibits the reaction [Acrylamide results in increased dopamine metabolic process], in Torso (PMID 24231732)
- Curcumin inhibits the reaction [[Acrylamide results in increased dopamine metabolic process] which results in decreased abundance of Dopamine], in Head (PMID 24231732)
- Curcumin inhibits the reaction [[Acrylamide results in increased dopamine metabolic process] which results in decreased abundance of Dopamine], in Torso (PMID 24231732)
- Curcumin analog inhibits the reaction [Rotenone affects glutathione metabolic process], in Tissues (PMID 27535828)
- Curcumin analog inhibits the reaction [[Rotenone affects glutathione metabolic process] which results in decreased abundance of Glutathione], in Tissues (PMID 27535828)
- Curcumin inhibits the reaction [Acrylamide results in increased glutathione metabolic process], in Head (PMID 24231732)
- Curcumin inhibits the reaction [Acrylamide results in increased glutathione metabolic process], in Torso (PMID 24231732)
- Curcumin inhibits the reaction [[Acrylamide results in increased glutathione metabolic process] which results in decreased abundance of Glutathione], in Head (PMID 24231732)
- Curcumin inhibits the reaction [[Acrylamide results in increased glutathione metabolic process] which results in decreased abundance of Glutathione], in Torso (PMID 24231732)
- Curcumin inhibits the reaction [Rotenone affects glutathione metabolic process], in Tissues (PMID 27535828)
- Curcumin inhibits the reaction [[Rotenone affects glutathione metabolic process] which results in decreased abundance of Glutathione], in Tissues (PMID 27535828)
- Curcumin promotes the reaction [[Acrylamide results in increased positive regulation of transferase activity] which results in increased glutathione transferase activity], in Head (PMID 24231732)
- Curcumin promotes the reaction [[Acrylamide results in increased positive regulation of transferase activity] which results in increased glutathione transferase activity], in Torso (PMID 24231732)
- [Curcumin results in increased positive regulation of transferase activity] which results in increased glutathione transferase activity, in Head (PMID 24231732)
- Curcumin analog inhibits the reaction [Rotenone results in increased hydrogen peroxide biosynthetic process], in Tissues (PMID 27535828)
- Curcumin inhibits the reaction [Rotenone results in increased hydrogen peroxide biosynthetic process], in Tissues (PMID 27535828)
- Curcumin analog inhibits the reaction [Rotenone results in decreased negative gravitaxis] (PMID 27535828)
- Curcumin inhibits the reaction [Acrylamide results in decreased negative gravitaxis] (PMID 24231732)
- Curcumin inhibits the reaction [Rotenone results in decreased negative gravitaxis] (PMID 27535828)
- Curcumin inhibits the reaction [Acrylamide results in increased negative regulation of ATP citrate synthase activity], in Head (PMID 24231732)
- Curcumin inhibits the reaction [Acrylamide results in increased negative regulation of ATP citrate synthase activity], in Torso (PMID 24231732)
- Curcumin inhibits the reaction [Acrylamide results in increased negative regulation of oxidoreductase activity], in Head (PMID 24231732)
- Curcumin inhibits the reaction [Acrylamide results in increased negative regulation of oxidoreductase activity], in Torso (PMID 24231732)
- Curcumin inhibits the reaction [[Acrylamide results in increased negative regulation of oxidoreductase activity] which results in decreased oxidoreductase activity, acting on NAD(P)H], in Head (PMID 24231732)
- Curcumin inhibits the reaction [[Acrylamide results in increased negative regulation of oxidoreductase activity] which results in decreased oxidoreductase activity, acting on NAD(P)H], in Torso (PMID 24231732)
- Curcumin inhibits the reaction [[[Acrylamide results in increased negative regulation of oxidoreductase activity] which results in decreased oxidoreductase activity, acting on NAD(P)H] which results in decreased thioredoxin-disulfide reductase activity], in Head (PMID 24231732)
- Curcumin inhibits the reaction [[[Acrylamide results in increased negative regulation of oxidoreductase activity] which results in decreased oxidoreductase activity, acting on NAD(P)H] which results in decreased thioredoxin-disulfide reductase activity], in Torso (PMID 24231732)
- Curcumin results in increased negative regulation of reactive oxygen species biosynthetic process, in Head (PMID 24231732)
- Curcumin results in increased negative regulation of reactive oxygen species biosynthetic process, in Torso (PMID 24231732)
- [Curcumin results in increased negative regulation of reactive oxygen species biosynthetic process] which results in decreased abundance of Peroxides, in Torso (PMID 24231732)
- Curcumin inhibits the reaction [Acrylamide results in increased negative regulation of succinate dehydrogenase activity], in Head (PMID 24231732)
- Curcumin inhibits the reaction [Acrylamide results in increased negative regulation of succinate dehydrogenase activity], in Torso (PMID 24231732)
- Curcumin inhibits the reaction [Acrylamide results in increased negative regulation of superoxide dismutase activity], in Torso (PMID 24231732)
- Curcumin results in increased positive regulation of oxidoreductase activity, in Head (PMID 24231732)
- Curcumin results in increased positive regulation of oxidoreductase activity, in Torso (PMID 24231732)
- [Curcumin results in increased positive regulation of oxidoreductase activity] which results in increased thioredoxin-disulfide reductase activity, in Head (PMID 24231732)
- [Curcumin results in increased positive regulation of oxidoreductase activity] which results in increased thioredoxin-disulfide reductase activity, in Torso (PMID 24231732)
- Curcumin inhibits the reaction [Acrylamide results in increased positive regulation of reactive oxygen species biosynthetic process], in Head (PMID 24231732)
- Curcumin inhibits the reaction [Acrylamide results in increased positive regulation of reactive oxygen species biosynthetic process], in Torso (PMID 24231732)
- Curcumin inhibits the reaction [[Acrylamide results in increased positive regulation of reactive oxygen species biosynthetic process] which results in increased abundance of Peroxides], in Head (PMID 24231732)
- Curcumin inhibits the reaction [[Acrylamide results in increased positive regulation of reactive oxygen species biosynthetic process] which results in increased abundance of Peroxides], in Torso (PMID 24231732)
- Curcumin results in increased positive regulation of superoxide dismutase activity, in Torso (PMID 24231732)
- Curcumin promotes the reaction [Acrylamide results in increased positive regulation of transferase activity], in Head (PMID 24231732)
- Curcumin promotes the reaction [Acrylamide results in increased positive regulation of transferase activity], in Torso (PMID 24231732)
- Curcumin results in increased positive regulation of transferase activity, in Head (PMID 24231732)
- Curcumin results in decreased protein oxidation, in Head (PMID 24231732)
- Curcumin results in decreased protein oxidation, in Torso (PMID 24231732)
